Reaction: 2 Membrane phosphatidylethanolamine mixture = 3 Phosphatidylethanolamine (dioctadec-11-enoyl, n-C18:1) + 76 1,2-dihexadecanoyl-sn-glycero-3-phosphoethanolamine + 14 Phosphatidylethanolamine (ditetradecanoyl, n-C14:0) + 2 1,2-distearoylphosphatidylethanolamine + 4 Phosphatidylethanolamine (dihexadec-9enoyl, n-C16:1)
Not balanced or not checked.

The same reaction in each source database:
- BiGG: 2 Membrane phosphatidylethanolamine mixture = 14 Phosphatidylethanolamine (ditetradecanoyl, n-C14:0) + 76 Phosphatidylethanolamine (dihexadecanoyl, n-C16:0) + 4 Phosphatidylethanolamine (dihexadec-9enoyl, n-C16:1) + 2 Phosphatidylethanolamine (dioctadecanoyl, n-C18:0) + 3 Phosphatidylethanolamine (dioctadec-11-enoyl, n-C18:1)

Names: Membrane phosphatidylethanolamine composition based on http://www.biomedcentral.com/1752-0509/3/38

Source identifiers: BiGG pe2_ST
MetaNetX MNXR105296
